Target: C6
Organism: Homo sapiens
Identifier: P13671
Protein name: Complement component C6

Regulation collected from pathway and interaction resources:
1. C5 (Complement C5) activates C6 [BioGRID, HINT, HPRD, SPIKE, Wang; PMID 2808363, 1387399, 22500023, 22832194, 30552328, 34667172, 36797260]
2. CEBPA (CCAAT/enhancer-binding protein alpha) induces transcription of C6 [ExTRI, NTNU.Curated, PAZAR, DoRothEA confidence D; PMID 8805625]
3. E2F4 (Transcription factor E2F4) regulates transcription of C6 [HTRIdb; PMID 17531812]
4. Binding partners, no direction known: ABL1 [DOMINO, SPIKE; PMID 17474147]; FYN [DOMINO, SPIKE; PMID 17474147]; NCK1 [DOMINO, SPIKE; PMID 17474147]

Intercellular roles and location: ecm, extracellular, secreted, transmembrane